MNXR173579: beta-D-mannoside mannohydrolase

Reaction: ROH + beta-D-mannose = beta-D-Mannoside + H2O
Not balanced or not checked.
EC numbers: 3.2.1.25 (beta-mannosidase)

The same reaction in each source database:
- ModelSEED rxn15767 (beta-D-mannoside mannohydrolase; R08613): H2O + beta-D-Mannoside = beta-D-Mannose + ROH
